MNXR174453: plasmin

Reaction: a fibrin (MNXM11580) = Peptides (MNXM588971)
Not balanced or not checked.
EC numbers: 3.4.21.7 (plasmin)

The same reaction in each source database:
- ModelSEED rxn18104 (plasmin; 3.4.21.7-RXN.c; actase; fibrinase; fibrinolysin; serum tryptase; thrombolysin): Fibrin = Peptides
